Pyridoxine 5'-phosphate biosynthesis in Marinomonas sp. (strain MWYL1)

Class: Cofactor biosynthesis

Sub-pathway: pyridoxine 5'-phosphate from D-erythrose 4-phosphate
Step 2 of 5: Erythronate-4-phosphate dehydrogenase, gene pdxB (Mmwyl1_2280), UniProt A6VXM3, EC 1.1.1.290
  4-phospho-D-erythronate + NAD(+) = (R)-3-hydroxy-2-oxo-4-phosphooxybutanoate + NADH + H(+) [RHEA:18829]
  Location: Cytoplasm
  Evidence for the pathway: by sequence model
Step 3 of 5: Phosphoserine aminotransferase, gene serC (Mmwyl1_2859), UniProt A6VZ92, EC 2.6.1.52
  O-phospho-L-serine + 2-oxoglutarate = 3-phosphooxypyruvate + L-glutamate [RHEA:14329]
  4-(phosphooxy)-L-threonine + 2-oxoglutarate = (R)-3-hydroxy-2-oxo-4-phosphooxybutanoate + L-glutamate [RHEA:16573]
  Cofactors: pyridoxal 5'-phosphate
  Location: Cytoplasm
  Function: Catalyzes the reversible conversion of 3-phosphohydroxypyruvate to phosphoserine and of 3-hydroxy-2-oxo-4-phosphonooxybutanoate to phosphohydroxythreonine.
  Evidence for the pathway: by sequence model
